Organism: Yersinia pseudotuberculosis serotype O:3 (strain YPIII)

Sub-pathway: XMP from xanthine
Step 1 of 1: Xanthine-guanine phosphoribosyltransferase, gene gpt (YPK_3291), UniProt B1JIH6, EC 2.4.2.-, 2.4.2.22
  guanine + 5-phospho-alpha-D-ribose 1-diphosphate => GMP + diphosphate [RHEA:25424]
  xanthine + 5-phospho-alpha-D-ribose 1-diphosphate => XMP + diphosphate [RHEA:10800]
  hypoxanthine + 5-phospho-alpha-D-ribose 1-diphosphate => IMP + diphosphate [RHEA:17973]
  Cofactors: Mg(2+)
  Location: Cell inner membrane; Peripheral membrane protein
  Function: Purine salvage pathway enzyme that catalyzes the transfer of the ribosyl-5-phosphate group from 5-phospho-alpha-D-ribose 1-diphosphate (PRPP) to the N9 position of the 6-oxopurines guanine and xanthine to form the corresponding ribonucleotides GMP (guanosine 5'-monophosphate) and XMP (xanthosine 5'-monophosphate), with the release of PPi. To a lesser extent, also acts on hypoxanthine.
  Evidence for the pathway: by sequence model

Pathway: XMP biosynthesis via salvage pathway (purine metabolism) in Yersinia pseudotuberculosis serotype O:3 (strain YPIII).
